Organism: Homo sapiens

Complexes listed under this subunit:
1. HT_SC_Cluster242: [this subunit], MCCC1 [Compleat]
2. Hydride transfer complex: [this subunit] x4, MDH1 x2, ME1 x4 [ComplexPortal; PMID 34547241, 14755292]
3. [this subunit] x4 [PDB; PDB:7wtb, PDB:8j7o, PDB:7wtc, PDB:3bg3, PDB:3bg9, PDB:8hwl, PDB:7wta, PDB:8xl9]

Subunit: PC